Text mining of the figure suggests these Homo sapiens genes: UACA, FAS, BCL2, BAX

Caption: Apoptotic pathways of the candidate genes of hereditary predisposition to PTC. (A) UACA function in NF‐κB/Galectin‐3 pathway. FOXO3A activates the transcription of BCL2L11 pro‐apoptotic protein. UACA and BCL2L11 interact with the same apoptotic FOXO3A signalling pathway. (B) Pro‐apoptotic activity in the intrinsic pathway of UACA. (C) Anti‐apoptotic pathway of UACA
Paper: Identification of BCL2L11 as a Candidate Gene for Hereditary Predisposition to Non‐Medullary Thyroid Cancer Using Familial Whole‐Exome‐Sequencing. Duygu Abbasoglu, et al. Clin Genet. 2025 Sep 03;109(3). PMC12881209, F5
Pathway figure: Apoptotic pathways of the candidate genes of hereditary predisposition to PTC
